Relations of Homo sapiens CCT3 in Comparative Toxicogenomics Database, through Pathway Commons
Gene-to-gene relations here were derived automatically, often by joining two papers through a shared chemical. They need not mean that one gene acts on the other.

CCT3 has its state changed by OGA.
CCT3 is affected by 1-chloro-2,4-dinitrobenzene; 4,4'-sulfonyldiphenol [PMID 34186270]; Arsenic Trioxide [PMID 19364129]; Bisphenol B [PMID 34186270]; CD437 [PMID 12958071]; Cinobufagin [PMID 35447139]; FR900359 [PMID 37730182]; acrolein [PMID 32845096]; acrylamide [PMID 32763439]; albendazole [PMID 16861626]; all-trans-retinoic acid [PMID 33167477]; artenimol; atrazine [PMID 18585445, 22378314]; benzo[a]pyrene [PMID 27901495]; bisphenol A [PMID 29275510, 33024228, 34186270, 34947998]; bisphenol F [PMID 34186270]; caffeine [PMID 35688186]; copper(II) oxide [PMID 25470785]; coumarin [PMID 35688186]; disodium selenite [PMID 18175754]; doxorubicin [PMID 29803840]; enzyme inhibitor [PMID 23301498]; hydrogen peroxide [PMID 21179406]; ivermectin [PMID 16861626, 32959892]; lead(0) [PMID 28903495].
CCT3 is affected by ozone [PMID 32845096, 35430440]; ribonucleotide; sodium arsenite [PMID 29361514, 30528433, 34032870]; triphenyltin analog [PMID 31634547]; ursodeoxycholic acid [PMID 18422935]; valproic acid [PMID 29154799].